Reduced electron-transferring flavoprotein
KEGG compound C04570
Also called: Reduced electron-transfer flavoprotein

## Reactions
  Acyl-CoA + Electron-transferring flavoprotein <=> 2,3-Dehydroacyl-CoA + Reduced electron-transferring flavoprotein (R00392, EC 1.3.8.7, 1.3.8.8)
  Sarcosine + Tetrahydrofolate + Electron-transferring flavoprotein <=> Glycine + 5,10-Methylenetetrahydrofolate + Reduced electron-transferring flavoprotein (R00611, EC 1.5.8.3)
  Short-chain acyl-CoA + Electron-transferring flavoprotein <=> Short-chain trans-2,3-dehydroacyl-CoA + Reduced electron-transferring flavoprotein (R01178, EC 1.3.8.1)
  N,N-Dimethylglycine + Tetrahydrofolate + Electron-transferring flavoprotein <=> Sarcosine + 5,10-Methylenetetrahydrofolate + Reduced electron-transferring flavoprotein (R01565, EC 1.5.8.4)
  Dimethylamine + H2O + Electron-transferring flavoprotein <=> Methylamine + Formaldehyde + Reduced electron-transferring flavoprotein (R01588, EC 1.5.8.1)
  Glutaryl-CoA + Electron-transferring flavoprotein <=> Crotonoyl-CoA + Reduced electron-transferring flavoprotein + CO2 (R02488, EC 1.3.8.6)
  Trimethylamine + H2O + Electron-transferring flavoprotein <=> Dimethylamine + Formaldehyde + Reduced electron-transferring flavoprotein (R02511, EC 1.5.8.2)
  2-Methylbutanoyl-CoA + Electron-transferring flavoprotein <=> 2-Methylbut-2-enoyl-CoA + Reduced electron-transferring flavoprotein + H+ (R03169, EC 1.3.8.5)
  3-Methylbutanoyl-CoA + Electron-transferring flavoprotein <=> 3-Methylcrotonyl-CoA + Reduced electron-transferring flavoprotein (R04096, EC 1.3.8.4)
  Electron-transferring flavoprotein + Propanoyl-CoA <=> Reduced electron-transferring flavoprotein + Propenoyl-CoA (R04432, EC 1.3.8.1)
  Reduced electron-transferring flavoprotein + Ubiquinone <=> Electron-transferring flavoprotein + Ubiquinol (R04433, EC 1.5.5.1)
  Benzylsuccinyl-CoA + 2 Electron-transferring flavoprotein <=> E-Phenylitaconyl-CoA + 2 Reduced electron-transferring flavoprotein (R05584, EC 1.3.8.3)
  L-Prolyl-[pcp] + 2 Electron-transferring flavoprotein <=> Pyrrole-2-carbonyl-[pcp] + 2 Reduced electron-transferring flavoprotein (R06747, EC 1.3.8.14)
  Cyclohex-1-ene-1-carbonyl-CoA + Electron-transferring flavoprotein <=> Cyclohexa-1,5-diene-1-carbonyl-CoA + Reduced electron-transferring flavoprotein (R09252, EC 1.3.8.10)
  (2S)-Methylsuccinyl-CoA + Electron-transferring flavoprotein <=> 2-Methylfumaryl-CoA + Reduced electron-transferring flavoprotein (R09293, EC 1.3.8.12)
  Glutaryl-CoA + Electron-transferring flavoprotein <=> Glutaconyl-1-CoA + Reduced electron-transferring flavoprotein (R10074, EC 1.3.8.6)
  Cyclohexane-1-carbonyl-CoA + Electron-transferring flavoprotein <=> Cyclohex-1-ene-1-carbonyl-CoA + Reduced electron-transferring flavoprotein (R10601, EC 1.3.8.11)
  4-Trimethylammoniobutanoyl-CoA + Electron-transferring flavoprotein <=> (E)-4-(Trimethylammonio)but-2-enoyl-CoA + Reduced electron-transferring flavoprotein (R11600, EC 1.3.8.13)
  Phloretate + Electron-transferring flavoprotein <=> 4-Coumarate + Reduced electron-transferring flavoprotein (R12534, EC 1.3.8.15)
  Phenylpropanoate + Electron-transferring flavoprotein <=> trans-Cinnamate + Reduced electron-transferring flavoprotein (R12535, EC 1.3.8.15)
  3-(1H-Indol-3-yl)propanoate + Electron-transferring flavoprotein <=> 3-Indoleacrylate + Reduced electron-transferring flavoprotein (R12536, EC 1.3.8.15)

## Comment
  Generic compound in reaction hierarchy

## Cross-references
  PubChem: 7171
